# hsa-miR-4461

Organism: Homo sapiens
Source: DIANA-TarBase

Experimentally supported targets (55):
ALDOA, ARIH1, ATXN7, B3GNT7, CCAR1, CCNL2, CLOCK, CMPK1, CYP1B1, FBXO5, FSD1L, GALK1, GATAD1, HASPIN, HAX1, ICMT, IFI44L, LAT2, LIN52, LIN54, MACIR, MAGED2, MAP1B, MBD4, MYO5A,
NAF1, NCOA1, NECAP1, NR3C1, NUCKS1, OTUD4, PGRMC2, POLE, PPP1R10, PPTC7, RAB11FIP2, RASSF7, RFX7, RIF1, RPRD2, RPS29, SAMSN1, SET, SH3PXD2A, SMC2, SNRPA, SRSF6, STK4, TMEM33, TOMM20,
TRAFD1, TXNDC11, UBAP2L, ZKSCAN2, ZNF709
